microRNA: hsa-miR-192-3p
Species: Homo sapiens
Database: DIANA-TarBase

Experimentally supported targets (151):
ACTB ACTR10 ACVR2B ADAMTSL2 ADIPOR1 AHNAK AKT3 ANPEP ANXA7 ARFGEF1 ARHGAP29 ARHGAP5 ARHGEF12 ATP2A2 ATP6AP2 ATXN7L3B BNC1 BNIP2 BRD4 BTBD9 CACNA1C CAPRIN1 CBR4 CBX1 CCPG1
CCT8 CD226 CELF1 CNOT1 COMMD6 CPPED1 CRLF3 CRYBG3 CUL4B DDX3X DLST DNAJC13 DPAGT1 DPF2 DSE ECD EIF3B EIF3M EIF4G1 EML1 EPN1 EPS8 ERMARD ERO1A FAM135A
FAM222B FLII FTL GDI2 GMCL1 GPR15 GUF1 H3-3A HERC1 HNRNPR HSP90AA1 HSPB8 HSPG2 ICAM1 ILRUN IPO5 IRF2BPL ITGAV KANSL1 KAT6A KBTBD2 KDM5C KLHL20 KMT2C MAGED1
MAP4K4 MAX MCMBP MED12 MIB1 MMP2 MRTFB MTPN MYO9A NAV1 NCOA3 NETO2 OGFRL1 PAQR3 PCMTD2 PDCD4 PIGM PMPCB PPID PPM1F PPP1R15B PPP2R5C PRKAR1A PRRC1 PSKH1
PSMA3 QSER1 RAB3B RANBP2 RANGAP1 RBBP6 RBM26 RBM47 RBSN RIC1 RRP1 SAT1 SCD SEPTIN1 SERTAD2 SF3B3 SGK1 SH3D19 SH3PXD2A SLC16A3 SLC25A36 SLC2A3 SLC38A2 SPEN SRCAP
SRPX SRSF1 SSR1 STAM2 TBCA TEP1 TLR10 TNFSF9 TRAPPC10 TRIO TSN UBE2T UBR4 USP24 VCP VPS13C VPS13D WDR75 WWP2 YOD1 YWHAQ ZFAND5 ZNF217 ZNF263 ZNF431
ZNF770
